MNXR119200: reaction in the MetaNetX namespace

Reaction: NADH + O-aminobenzaldehyde + O2 = anthranilate + NAD(+) + H2O
Mass and charge balanced.
Compounds:
- NADH (MNXM10; chebi:57945), C21H27N7O14P2, charge -2, SMILES NC(=O)C1=CN([C@@H]2O[C@H](COP(=O)([O-])OP(=O)([O-])OC[C@H]3O[C@@H](N4C=NC5=C4N=CN=C5N)[C@H](O)[C@@H]3O)[C@@H](O)[C@H]2O)C=CC1
- O-aminobenzaldehyde (MNXM147240; metacycM:CPD-16172), C7H7NO, charge 0, SMILES NC1=CC=CC=C1C=O
- O2 (MNXM735438; chebi:15379), O2, charge 0, SMILES O=O
- anthranilate (MNXM188; chebi:16567), C7H6NO2, charge -1, SMILES NC1=C(C(=O)[O-])C=CC=C1
- NAD(+) (MNXM8; chebi:57540), C21H26N7O14P2, charge -1, SMILES NC(=O)C1=CC=C[N+]([C@@H]2O[C@H](COP(=O)([O-])OP(=O)([O-])OC[C@H]3O[C@@H](N4C=NC5=C4N=CN=C5N)[C@H](O)[C@@H]3O)[C@@H](O)[C@H]2O)=C1
- H2O (WATER; mnx:WATER), H2O, charge 0, SMILES [H]O[H]
EC numbers: 1.14.13

The same reaction in each source database:
- MetaCyc RXN-15186: O-aminobenzaldehyde + dioxygen + NADH => anthranilate + H2O + NAD+
- ModelSEED rxn46750: NADH + O2 + O-aminobenzaldehyde = H2O + NAD + Anthranilate
